Organism: Trichophyton verrucosum (strain HKI 0517)

Sub-pathway: all-trans-phytoene from geranylgeranyl diphosphate
Step 1 of 1: Bifunctional lycopene cyclase/phytoene synthase, gene TRV_03236, UniProt D4D802, EC 5.5.1.19, 2.5.1.32
  all-trans-lycopene = gamma-carotene [RHEA:32219]
  gamma-carotene = all-trans-beta-carotene [RHEA:32239]
  2 (2E,6E,10E)-geranylgeranyl diphosphate => 15-cis-phytoene + 2 diphosphate [RHEA:34475]
  2 (2E,6E,10E)-geranylgeranyl diphosphate => (1R,2R,3R)-prephytoene diphosphate + diphosphate [RHEA:22296]
  (1R,2R,3R)-prephytoene diphosphate => 15-cis-phytoene + diphosphate [RHEA:34479]
  Location: Membrane; Multi-pass membrane protein
  Evidence for the pathway: by similarity

Pathway: phytoene biosynthesis (carotenoid biosynthesis) in Trichophyton verrucosum (strain HKI 0517).
